A biochemical reaction

Equation:
ATP + Thiamin monophosphate <=> ADP + Thiamin diphosphate

Compounds:
ATP (C00002, C10H16N5O13P3)
ADP (C00008, C10H15N5O10P2)
Thiamin diphosphate (C00068, C12H19N4O7P2S)
Thiamin monophosphate (C01081, C12H18N4O4PS)

Substrate-product pairs:
ATP / ADP (RC00002)
Thiamin diphosphate / Thiamin monophosphate (RC00002)

Pathways:
Thiamine metabolism (map00730)
Metabolic pathways (map01100)
Biosynthesis of cofactors (map01240)

Modules:
Thiamine biosynthesis, prokaryotes, AIR (+ DXP/tyrosine) => TMP/TPP (M00127)
Thiamine biosynthesis, prokaryotes, AIR (+ DXP/glycine) => TMP/TPP (M00895)
Thiamine biosynthesis, archaea, AIR (+ NAD+) => TMP/TPP (M00896)

This reaction is ATP:thiamin-phosphate phosphotransferase.
KEGG reaction R00617

Enzymes:
thiamine-phosphate kinase (EC 2.7.4.16)

Orthologs:
thiamine-monophosphate kinase (thiL, K00946): E. coli thiL

Cross-references:
RHEA: 15916
